SynGO synapse annotation of Syt6
GO-CAM causal activity model. Organism: Rattus norvegicus.
Rationale: Butz et al report in this paper that synaptotagmin VI is localized at synaptic plasma membranes. The authors generate a specific antibody and verify it by using brain material from a synaptotagmin VI KO mouse (unpublished). Immunoblotting of fractions derived from rat brain subcellular fractionation experiments shows no enrichment of synaptogmin VI (though remaining detectable) in synaptic vesicle fractions. In contrast, the protein is evenly detected in all subcellular fractions (Fig. 6). Additionally, in order to test whether synaptotagmin VI is a SV protein, the authors immunoblot ([125]I-secondary-antibody-detection) synaptosomes, crude SV fraction and CPG-isolated SVs for a set of vesicular proteins and observe decrease in synaptotagmin VI signal compared to that of the other SV marker proteins, e.g. synaptogyrin I, which is used for normalization (Fig. 7). Synaptic vesicle immunoisolation via anti-synaptotagmin-1 or anti-synaptobrevin 2 antibodies and immunodetection (as mentioned above) reveals no signal for synaptotagmin VI in the synaptic vesicles. This finding is consistent with the absence of synaptotagmin VI on SV as reported by Takamori, S et al (Cell, 2006) 6/2/2018 Pim - Based on the known transmembrane topology of the protein, the "integral component of ... membrane" term was chosen.. Experimental description: Experimental procedures: Subcellular Fractionations-Rat brain homogenates were subfractionated into crude synaptic vesicles, mitochondria, myelin, and synaptic plasma membranes by the method of Jones and Matus (27)
Gene products: Syt6

Annotated activities:
1. activity of Syt6 [cell fractionation, immunodetection assay, qualitative western immunoblotting, radioimmunoassay: PMID 10373432]
   occurs in: synaptic membrane (part of brain) [PMID 10373432]